CpX
Type: synthetic organic

Targets:
- LPA1 receptor [LPAR1] (agonist; pEC50 7.5; human; PMID 32409422)
- LPA1 receptor [LPAR1] (agonist; pKi 7.3; human; PMID 32409422)
- LPA2 receptor [LPAR2] (agonist; pEC50 6.9; human; PMID 32409422)
- LPA2 receptor [LPAR2] (agonist; pKi 7.1; human; PMID 32409422)
- LPA3 receptor [LPAR3] (agonist; pEC50 7.2; human; PMID 32409422)